A logical model


Species
- TCR complex: symbol TCR; levels 0-1; fixed. Reviews: Davis, Trends In Immunology, 2011 (doi:10.1016/j.it.2010.11.003): Lck is constitutively active, and it is recruited to TCR complex upon stimulation. apers: Herndon, Journal of Immunology, 2001 (doi:10.4049/jimmunol.166.9.5654): LAT-SLP-76 regulate NFkB activation in response to TCR/CD28. - In Jurkat cell line.
- CD28: levels 0-1; fixed. HGNC:1653 Reviews: Schulze-Luehrmann, Immunity, 2006 (doi:10.1016/j.immuni.2006.10.010): TCR signaling to NFkB. Miller, Immunological Research, 2009 (doi:10.1007/s12026-009-8097-6): Review on CD28. It mediates PKCtheta recruitment to the immunological synapse. Riha, Self/nonself, 2010 (doi:10.4161/self.1.3.12968): CD28 co-signaling. Isakov, Frontiers In Immunology, 2012 (doi:10.3389/fimmu.2012.00273): Signals from CD28 to PKC theta. Chen, Nature Reviews. Immunology, 2013 (doi:10.1038/nri3405): Co-signaling receptors. Papers: Salojin, Journal of Immunology, 1999 (PMID: 10395678): TCR and CD28 a
- CD4: levels 0-1. HGNC:1678 Papers: Holdorf, Nature Immunology, 2002 (10.1038/ni761): CD4 and CD28 recruit an stabilize Lck at the immunological synapse. - In Jurkat T cells, DO11.10 T cells and 3.L2 T cells. Li, Nature Immunology, 2004 (10.1038/ni1095): CD4 accumulates Lck at the Immunological Synapse. - In transfected (Lck-GFP) 5C.C7 T cell blasts.
- PTPRC: symbol CD45; levels 0-1. HGNC:9666 Schoenborn, Scien Signaling, 2011 (10.1126/scisignal.2001893): LCK regulation by CD45 and CSK. In Jurkat T cell line E6-1, JCaM1, J45, P116 and J14 T cell lines.
- CD6: levels 0-1. HGNC:1691 Papers: Hassan, European Journal of Immunology, 2004 (doi:10.1002/eji.200424856): CD6 in T cell activation. Hassan, Journal of Cellular Biology, 2006 (doi:10.1128/MCB.00688-06): CD6 costimulation requires SLP-76. - In Jurkat and Human primary T cells. Roncagalli, Nature Immunology, 2014 (doi:10.1038/ni.2843): Proteomics of ZAP70. - In murine primary CD4 T cells. Breuning, Molecular and Cellular Biology, 2017, (doi: 10.1128/MCB.00071-17): CD6-GADS-SLP76. - In human primary CD4 T cells and Jurkat T cell line.
- TCR with phosphorylated ITAMs: symbol TCRp; levels 0-1. Reviews: Kane, Current Opinion in Immunology (doi:10.1016/S0952-7915(00)00083-2): TCR signaling review. Huang, Journal Of Biological Chemistry, 2004 (doi:10.1074/jbc.R400012200): Review on TCR signaling. Smith-Garvin, Annual Review of Immunology, 2009 (doi:10.1146/annurev.immunol.021908.132706): TCR signaling and activation. Papers: Salojin, Journal of Immunology, 1999 (PMID: 10395678): TCR and CD28 are coupled through Zap70 to the activation of Vav-Rac1-p38 pathway. - In Lck-negative JCaM1.6 cells, the human Jurkat cell line E6.1, P116 ZAP-70-deficient cell line (a variant of the Jurkat E6.1
- CD28 with phosphorylated ITAMs: symbol CD28p; levels 0-1. Reviews: Schulze-Luehrmann, Immunity, 2006 (doi:10.1016/j.immuni.2006.10.010): TCR signaling to NFkB. Miller, Immunological Research, 2009 (doi:10.1007/s12026-009-8097-6): Review on CD28. It mediates PKCtheta recruitment to the immunological synapse. Riha, Self/nonself, 2010 (doi:10.4161/self.1.3.12968): CD28 co-signaling. Isakov, Frontiers In Immunology, 2012 (doi:10.3389/fimmu.2012.00273): Signals from CD28 to PKC theta. Chen, Nature Reviews. Immunology, 2013 (doi:10.1038/nri3405): Co-signaling receptors. Papers: Kim, Journal of Biological Chemistry, 1998 (doi:10.1074/jbc.273.1.296): Grb2 in
- Tp120: symbol CD6p; levels 0-1. HGNC:1691 Papers: Hassan, European Journal of Immunology, 2004 (doi:10.1002/eji.200424856): CD6 in T cell activation. Hassan, Journal of Cellular Biology, 2006 (doi:10.1128/MCB.00688-06): CD6 costimulation requires SLP-76. - In Jurkat and Human primary T cells. Roncagalli, Nature Immunology, 2014 (doi:10.1038/ni.2843): Proteomics of ZAP70. - In murine primary CD4 T cells. Breuning, Molecular and Cellular Biology, 2017, (doi: 10.1128/MCB.00071-17): CD6-GADS-SLP76. - In human primary CD4 T cells and Jurkat T cell line.
- LCK reservoir: symbol LCKr; levels 0-1. HGNC:6524 Reviews: Huang, Journal Of Biological Chemistry, 2004 (10.1074/jbc.R400012200): T Cell eceptor complexes. Salmond, Immunological Reviews, 2009 (10.1111/j.1600-065X.2008.00745.x): LCK and FYN function in TCR signaling to activate T Cells. Davis, Trends In Immunology, 2011 (doi:10.1016/j.it.2010.11.003): Lck is constitutively active, and it is recruited to TCR complex upon stimulation. Palacios, Oncogene, 2004 (doi:10.1038/sj.onc.1208074): Fyn and Lck regulation and functions. Papers: Schoenborn, ScienSignaling, 2011 (10.1126/scisignal.2001893): LCK regulation by CD45 and CSK. - In Jur
- LCK: levels 0-1. HGNC:6524 Reviews: Kane, Current Opinion in Immunology, 2000 (doi:10.1016/S0952-7915(00)00083-2): TCR signaling review. Huang, Journal Of Biological Chemistry, 2004 (doi:10.1074/jbc.R400012200): T Cell eceptor complexes. Salmond, Immunological Reviews, 2009 (doi:10.1111/j.1600-065X.2008.00745.x): LCK and FYN function in TCR signaling to activate T Cells. Smith-Garvin, Annual Review of Immunology, 2009 (doi:10.1146/annurev.immunol.021908.132706): TCR signaling and activation. Wang, Cold Spring Harbor Perspectives in Biology, 2010 (10.1101/cshperspect.a002279): ZAP70 structure and functions. Dav
- FYN: levels 0-1. HGNC:4037 Reviews: Palacios, Oncogene, 2004 (doi:10.1038/sj.onc.1208074): Fyn and Lck regulation and functions. Solheim, The Journal of Biological Chemistry, 2008 (doi:10.1074/jbc.M705215200): PAG is phosphorylated by FYN which recruits CSK to the Immunological synapse. Smith-Garvin, Annual Review of Immunology, 2009 (doi:10.1146/annurev.immunol.021908.132706): TCR signaling and activation. Salmond, Immunological Reviews, 2009 (doi:10.1111/j.1600-065X.2008.00745.x): LCK and FYN function in TCR signaling to activate T Cells. Brownlie, Nature Reviews. Immunology, 2013 (doi:10.1038/nri3403): Revi
- c-FOS: symbol FOS; levels 0-1. HGNC=3796 Reviews: Macián, Oncogene, 2001 (doi:10.1038/sj.onc.1204386): NFAT and AP-1 activation. Smith-Garvin, Annual Review of Immunology, 2009 (doi:10.1146/annurev.immunol.021908.132706): TCR signaling and activation. Meng, Protein and Cell, 2011 (doi:10.1007/s13238-011-1113-3):Review of cJun. Papers: Appleman, Journal of Immunology, 2002, (doi:10.4049/jimmunol.168.6.2729): CD28 and TCR signals mediate PI3K activation and Cell Cycle progression. - In human primary T cells. Charvet, The Journal of Biological Chemistry, 2002 (doi:10.1074/jbc.M111627200): VAV1 and VAV2 mediate SRF activation a
- c-JUN: symbol JUN; levels 0-1. HGNC=6204 Reviews: Macián, Oncogene, 2001 (doi:10.1038/sj.onc.1204386): NFAT and AP-1 activation. Dong, Annual Review of Immunology, 2002 (doi:10.1146/annurev.immunol.20.091301.131133): MAP kinases in immune response. Smith-Garvin, Annual Review of Immunology, 2009 (doi:10.1146/annurev.immunol.021908.132706): TCR signaling and activation. Meng, Protein and Cell, 2011 (doi:10.1007/s13238-011-1113-3):Review of cJun. Papers. Gotschel, Experimental Cell Research, 2008 (doi:10.1016/j.yexcr.2007.12.015):GSK3b regulates inhibitoon b-Catenin, AP-1 and CREB. - In mouse hepatocytes.
- ERK1/2 or MAPK1/3: symbol ERK; levels 0-1. HGNC:6877 HGNC:6871 Reviews: Kane, Current Opinion in Immunology, 2000 (doi:10.1016/S0952-7915(00)00083-2): TCR signaling review. Rincón, Oncogene, 2001 (doi: 10.1038/sj.onc.1204382): MAP kinases in T cell activation. Dong, Annual Review of Immunology, 2002 (doi:10.1146/annurev.immunol.20.091301.131133): MAP kinases in immune response. Isakov, Annual Reviews. Immunology, 2002 (doi:10.1146/annurev.immunol.20.120701.074321): PKC theta in TCR/CD28 signaling. Tybulewicz, Current Opinion in Immunology, 2005 (doi:10.1016/j.coi.2005.04.003): Review on VAV proteins. Indirect role in ERK activation. Sy
- JNK1/2 or MAPK8/9: symbol JNK; levels 0-1. HGNC:20184 HGNC:6886 Reviews: Rincón, Oncogene, 2001 (doi: 10.1038/sj.onc.1204382): MAP kinases in T cell activation. Dong, Annual Review of Immunology, 2002 (doi:10.1146/annurev.immunol.20.091301.131133): MAP kinases in immune response. Cuenda, The International Journal of Biochemistry and Cell Biology, 2002 (PMID:10785355): MKK4 activates JNK. Symons, TRENDs in Immunology, 2006 (doi:10.1016/j.it.2005.11.007): MLK3 promotes JNK activation in Jurka T cells. Riha, Self/nonself, 2010 (doi:10.4161/self.1.3.12968): CD28 co-signaling. Indirect. Meng, Protein and Cell, 2011 (doi:10.1007/s13238-011-1
- MAPK14: symbol P38a; levels 0-1. HGNC:6876 Reviews: Kane, Current Opinion in Immunology, 2000 (doi:10.1016/S0952-7915(00)00083-2): TCR signaling review. Dong, Annual Review of Immunology, 2002 (doi:10.1146/annurev.immunol.20.091301.131133): MAP kinases in immune response. Rudd, Nature Immunoogy, 2005 (doi:10.1038/ni0405-368): Pathways of P38a activation in T cells. Symons, TRENDs in Immunology, 2006 (10.1016/j.it.2005.11.007): MLK3 promotes JNK activation in Jurka T cells. Papers: Salojin, Journal of Immunology, 1999 (PMID: 10395678): TCR and CD28 are coupled through Zap70 to the activation of Vav-Rac1-p38 pathway. - In Lck-n
- P65/p50 dimer: symbol NFkB; levels 0-1. HGNC:9955 (RELA) HGNC:7794 (NFkB1) Reviews: Coudronniere, PNAS, 2000 (10.1073/pnas.060028097): TCR/CD28 activate NFkB through PKC theta Isakov, Annual Reviews. Immunology, 2002 (doi:10.1146/annurev.immunol.20.120701.074321): PKC theta in TCR/CD28 signaling. Schulze-Luehrmann, Immunity, 2006 (doi:10.1016/j.immuni.2006.10.010): TCR signaling to NFkB. Smith-Garvin, Annual Review of Immunology, 2009 (doi:10.1146/annurev.immunol.021908.132706): TCR signaling and activation. Riha, Self/nonself, 2010 (doi:10.4161/self.1.3.12968): CD28 co-signaling. Papers: Bauer, The Journal of Biological Chemistry,
- cJUN/cFOS: symbol AP1; levels 0-1. HGNC=6204 HGNC=3796 Reviews: Macián, Oncogene, 2001 (doi:10.1038/sj.onc.1204386): NFAT and AP-1 activation. Saibil, Current Opinion in Immunology, 2007 (10.1016/j.coi.2007.08.005): Anergy and Cell Cycle. Zheng, EMBO Reports, 2008 (doi:10.1038/sj.embor.7401138): Anergy in T cells. Meng, Protein and Cell, 2011 (doi:10.1007/s13238-011-1113-3):Review of cJun. Papers: Yeh, Molecular and Cellular Biology, 2001 (doi:10.1128/MCB.21.14.4515-4527.2001): CREB and AP-1 promote IL-2 expression. - In Jurkat T-cell clone JH6.2 and the CD28-deficient Jurkat cell clone JF3 , and in human primary T Cells. Apple
- NFAT1_NFAT2: symbol NFAT; levels 0-1. HGNC:7776 (NFAT1) HGNC:7775 (NFAT2) Reviews: Macián, Oncogene, 2001 (doi:10.1038/sj.onc.1204386): NFAT and AP-1 activation. Hogan, Genes and Development, 2003 (doi:10.1101/gad.1102703.GENES): Calcineurin/NFAT pathway. Saibil, Current Opinion in Immunology, 2007 (10.1016/j.coi.2007.08.005): Anergy and Cell Cycle. Zheng, EMBO Reports, 2008 (doi:10.1038/sj.embor.7401138): Anergy in T cells. Smith-Garvin, Annual Review of Immunology, 2009 (doi:10.1146/annurev.immunol.021908.132706): TCR signaling and activation. Gachet, General physiology and biophysics, 2009 (PMID: 20093726): Calcineuron/NFAT sig
- CREB1: levels 0-1. HGNC:2345 Reviews: Mayr, Nature Reviews. Molecular Cell Biology, 2001 (doi:10.1038/35085068): Review on CREB. Hemmings, Cold Spring Harbor Perspectives in Biology, 2012 (doi:10.1101/cshperspect.a011189): PI3K pathway. Papers: Yeh, Molecular and Cellular Biology, 2001 (doi:10.1128/MCB.21.14.4515-4527.2001): CREB and AP-1 promote IL-2 expression. - In Jurkat T-cell clone JH6.2 and the CD28-deficient Jurkat cell clone JF3 , and in human primary T Cells. Yu, The Journal of Immunology, 2001 (doi:10.4049/jimmunol.166.1.284): CREB activation by TCR/CD28 signals. - In EL4 T lymphoma cells. Appleman, J
- beta-catenin: symbol CTNNB1; levels 0-1. HGNC:2514 Reviews: Yu, Immunological Research, 2010 (doi:10.1007/s12026-009-8137-2): b-Catenin in t cell function. Papers: Gotschel, Experimental Cell Research, 2008 (doi:10.1016/j.yexcr.2007.12.015):GSK3b regulates inhibitoon b-Catenin, AP-1 and CREB. - In mouse hepatocytes.
- SRF: levels 0-1. HGNC:11291 Papers: Tartare-Deckert, Journal of Biological Chemistry, 2001 (doi:10.1074/jbc.M010588200): Vav2 and Vav1 activate c-Fos Serum Response Element. - In Simian virus 40 T antigen-transfected human leukemic Jurkat T cells (Jurkat-TAg) and Jurkat clone JE6.1. Charvet, The Journal of Biological Chemistry, 2002 (doi:10.1074/jbc.M111627200): VAV1 and VAV2 mediate SRF activation and c-FOS expresion through RAC1/CDC42 pathways. - In Jurkat T cells (clone JE6.1), and simian virus 40 T antigen-transfected human leukemic Jurkat T cells (Jurkat-TAg).
- Remodeling of actin cytoskeleton.: symbol ActinRem; levels 0-1. Reviews: Tybulewicz, Current Opinion in Immunology, 2005 (doi:10.1016/j.coi.2005.04.003): Review on VAV proteins. Gu, Immunological Reviews, 2009 (doi:10.1111/j.1600-065X.2008.00751.x): Review on Abl. Smith-Garvin, Annual Review of Immunology, 2009 (doi:10.1146/annurev.immunol.021908.132706): TCR signaling and activation. Matalon, Immunological Reviews, 2013 (doi:10.1111/imr.12112): Actin remodeling Papers: Kaga, Journal of Immunology, 1998: Rac1 in the rearrangement of Cytoskeleton. - In mouse T cell line EL4. Kim, Nature, 2000 (doi:10.1038/35004513): Regulations of WASp activation. - Purifie
- PICytokines: levels 0-1. Reviews. Kovalovsky, Journal of Neuroimmunology, 2000 (doi:10.1016/S0165-5728(00)00298-8): Th1 and th2 Cytokines. Macián, Oncogene, 2001 (doi:10.1038/sj.onc.1204386): NFAT and AP-1 activation. Hermann-Kleiter, BLOOD, 2010 (doi:10.1182/blood-2009-10-233585.): NFAT medaited cytokine expression.
- AICytokines: levels 0-1. Reviews: Kovalovsky, Journal of Neuroimmunology, 2000 (doi:10.1016/S0165-5728(00)00298-8): Th1 and th2 Cytokines. Macián, Oncogene, 2001 (doi:10.1038/sj.onc.1204386): NFAT and AP-1 activation. Baine, Immunological Reviews, 2009 (doi:10.1111/j.1600-065X.2009.00817.x): NFAT induces anti-inflammatory cytokins. Hermann-Kleiter, BLOOD, 2010 (doi:10.1182/blood-2009-10-233585.): NFAT medaited cytokine expression. Papers: Rincón, Molecular and Cellular Biology, 1997 (PMID:032280): NFAT induce Th2 differentiation. - In T cells from lymph nodes of NFAT-Luc transgenic mice.
- Cell Cycle Progression: symbol CellCycleProg; levels 0-1. Reviews: Bauer, Molecular Immunology, 2002 (10.1016/S0161-5890(02)00011-1): PKC and Akt are partners in TCR/CD28 signaling. Okkenhaug, Biochemical Society Transactions, 2004: PI3K role in T cell activation. Saibil, Current Opinion in Immunology, 2007 (10.1016/j.coi.2007.08.005): Anergy and Cell Cycle. Smith-Garvin, Annual Review of Immunology, 2009 (doi:10.1146/annurev.immunol.021908.132706): TCR signaling and activation. Meng, Protein and Cell, 2011 (doi:10.1007/s13238-011-1113-3):Review of cJun. Newton, Frontiers in Immunology, 2012 (10.3389/fimmu.2012.00151): PTEN in T cells. Chen, Nature R
- Survival: levels 0-1. Reviews: Bauer, Molecular Immunology, 2002 (doi:10.1016/S0161-5890(02)00011-1): PKC and Akt are partners in TCR/CD28 signaling. Okkenhaug, Biochemical Society Transactions, 2004 (doi:10.1042/): PI3K role in T cell activation. Takada, Nature Reviews. Immunology, 2009 (doi:10.1038/nri2657): T cell homeostasis. Riha, Self/nonself, 2010 (doi:10.4161/self.1.3.12968): CD28 co-signaling. Meng, Protein and Cell, 2011 (doi:10.1007/s13238-011-1113-3):Review of cJun. Hemmings, Cold Spring Harbor Perspectives in Biology, 2012 (doi:10.1101/cshperspect.a011189): PI3K pathway. Newton, Frontiers in Immunology
- Anergy: levels 0-1. Reviews: Macián, Oncogene, 2001 (doi:10.1038/sj.onc.1204386): NFAT and AP-1 activation. Saibil, Current Opinion in Immunology, 2007 (10.1016/j.coi.2007.08.005): Anergy and Cell Cycle. Zheng, EMBO Reports, 2008 (doi:10.1038/sj.embor.7401138): Anergy in T cells. Baine, Immunological Reviews, 2009 (doi:10.1111/j.1600-065X.2009.00817.x): NFAT induces anti-inflammatory cytokins.
- ABL: symbol ABL1; levels 0-1. HGNC:76 Reviews: Wang, Current Biology, 2004 (doi:10.1016/j.cub.2004.07.012): Review on Abl. Gu, Immunological Reviews, 2009 (doi:10.1111/j.1600-065X.2008.00751.x): Review on Abl. Papers: Zipfel, Current Biology, 2004 (doi:10.1016/j.cub.2004.07.021): Abl phosphorylates ZAP70. - In murine splenic T cells and Jurkat T cells. Huang, BLOOD, 2008 (doi:10.1182/blood-2007-10-118232): Abl role in actin remodeling. - In Jurkat T cells and mouse primary CD4 T cells.
- STD: symbol ZAP70; levels 0-1. HGNC:12858 Reviews: Kane, Current Opinion in Immunology, 2000 (doi:10.1016/S0952-7915(00)00083-2): TCR signaling review. August, The Journal Of Biochemistry And Celullar Biology, 2002 (doi:10.1016/S1357-2725(02)00068-7): Lck phosphorylates and activates ZAP70, Itk and Rlk. Zap70 phosphorylates LAT and SLP76. Itk and Rlk phosphorylate PLCg. Saito, Immunological Reviews, 2003 (PMID:12670402): Negatve feedback of T cell activation. Huang, Journal of Biological Chemistry, 2004 (doi:10.1074/jbc.R400012200): Review on TCR signaling. Smith-Garvin, Annual Review of Immunology, 2009 (doi:10.1146/annure
- LAT: levels 0-1. HGNC:18874 Reviews: Leo, Current Opinion In Immunology, 2002 (doi:10.1172/JCI200214942): Grb2-Sos complex is recruited to phosphorylated LAT. Huang, Journal Of Biological Chemistry, 2004 (doi:10.1074/jbc.R400012200): Review on TCR signaling. Smith-Garvin, Annual Review of Immunology, 2009 (doi:10.1146/annurev.immunol.021908.132706): TCR signaling and activation. Readinger, Immunological Reviews, 2009 (doi:10.1111/j.1600-065X.2008.00757.x): Review on Tec kinases. Brownlie, Nature Reviews. Immunology, 2013 (doi:10.1038/nri3403): Review on TCR signaling. Bartelt, Wiley interdisciplinary reviews.
- SLP-76: symbol LCP2; levels 0-1. HGNC:6529 Reviews: Schaefer, Current Opinion In Immunology, 2000 (doi:10.1016/S0952-7915(00)00088-1): ZAP70 mediates SLP76 phosphorylation. Leo, Current Opinion In Immunology, 2002 (doi:10.1172/JCI200214942): LCP2 (SLP76) is recruited to LAT through GADS(GRAP2), where it is phosphorylated. Huang, Journal Of Biological Chemistry, 2004 (doi:10.1074/jbc.R400012200): Review on TCR signaling. Qi, Science's STKE : signal transduction knowledge environment, 2007 (doi:10.1126/stke.3962007pe39): On SLP-76 - ITK interaction. Felices, Advances In Immunology, 2007 (doi:10.1016/S0065-2776(06)93004-1): Itk
- CSK: levels 0-1. HGNC:2444 Reviews: Torgersen, The Journal of Biological Chemistry, 2001 (10.1074/jbc.C100014200): PAG regulates CSK during TCR signaling. Davidson, Mollecular And Cellular Biology, 2003 (10.1128/MCB.23.6.2017): PAG interacts with Csk to inhibit Lck activation. TCR ligation induces the disociation of PAG-Csk interaction and promotes T cell activation. Huang, Journal Of Biological Chemistry, 2004 (10.1074/jbc.R400012200): Review on TCR signaling. Salmond, Immunological Reviews, 2009 (10.1111/j.1600-065X.2008.00745.x): LCK and FYN function in TCR signaling to activate T Cells. Papers: Schoenborn,
- DAG: levels 0-1. Reviews: Kim, Experimental and Molecular Medicine, 2000 (doi:10.1038/emm.2000.18): PLCg mechanism of action. Leo, Current Opinion In Immunology, 2002 (doi:10.1172/JCI200214942): DAG is necessary for PKCth(PRKCQ) activation. Saibil, Current Opinion in Immunology, 2007 (doi:10.1016/j.coi.2007.08.005): Anergy and Cell Cycle. Smith-Garvin, Annual Review of Immunology, 2009 (doi:10.1146/annurev.immunol.021908.132706): TCR signaling and activation. Stone, Genes and Cancer, 2011 (doi:10.1177/1947601911408082): RASGRP1 activation. Brownlie, Nature Reviews. Immunology, 2013 (doi:10.1038/nri3403): Revie
- DGKz_DGKa: symbol DGKZ; levels 0-1. HGNC:2857 HGNC:2849 Reviews: Saibil, Current Opinion in Immunology, 2007 (doi:10.1016/j.coi.2007.08.005): Anergy and Cell Cycle. Stone, Genes and Cancer, 2011 (doi:10.1177/1947601911408082): RASGRP1 activation. Riese, Frontiers in Cell and Developmental Biology, 2016 (doi:10.3389/fcell.2016.00108): DGKs Krishna, Frontiers in Immunology, 2013 (doi:10.3389/fimmu.2013.00178): DGKs
- Glk: symbol MAP4K3; levels 0-1. HGNC:6865 Reviews: Isakov, Frontiers In Immunology, 2012 (doi:10.3389/fimmu.2012.00273): Signals from CD28 to PKC theta. Chuang, Advances in Immunology, 2015 (doi:10.1016/bs.ai.2015.09.006): MAP4Ks in Immunity. Papers: Chuang, Nature Immunology, 2011 (doi:10.1038/ni.2121): GLK activates PKC theta (pThr538) directly to induce NFkB activation. - In Jurkat T cells.
- PRKCQ: symbol PKCtheta; levels 0-1. HGNC:9410 Reviews: Coudronniere, PNAS, 2000 (doi:10.1073/pnas.060028097): TCR/CD28 activate NFkB through PKC theta Isakov, Annual Reviews. Immunology, 2002 (doi:10.1146/annurev.immunol.20.120701.074321): PKC theta in TCR/CD28 signaling. Huang, Journal Of Biological Chemistry, 2004 (doi:10.1074/jbc.R400012200): Review on TCR signaling. Schulze-Luehrmann, Immunity, 2006 (doi:10.1016/j.immuni.2006.10.010): TCR signaling to NFkB. Miller, Immunological Research, 2009 (doi:10.1007/s12026-009-8097-6): CD28 mediates PKCth recruitment to the immunological synapse. Smith-Garvin, Annual Review of Immunol
- KIAA0571: symbol GAB2; levels 0-1. HGNC:14458 Reviews: Saito, Immunological Reviews, 2003 (PMID:12670402): Negatve feedback of T cell activation. Bartelt, Wiley interdisciplinary reviews. Systems biology and medicine, 2013 (doi:10.1002/wsbm.1194): LAT integrate signals from TCR. Papers: Yamasaki, Journal of Biological Chemistry, 2001 (doi:10.1074/jbc.M105384200): GAB2 recruitment and activation. - In T cell lines: 21-1-8, Jurkat and 2B4. Yamasaki, Mollecular And Cellular Biology, 2003 (doi:10.1128/MCB.23.7.2515): GAB2 interacts with GRAP2 and GRB2 for inhibiting TCR signals. - Jurkat T, Jurkat J.EcoR cells, LAT-deficient Jurkat
- GADS: symbol GRAP2; levels 0-1. HGNC:4563 Reviews: Leo, Current Opinion In Immunology, 2002 (doi:10.1172/JCI200214942): LCP2(SLP76) is recruited to LAT through GADS(GRAP2), where it is phosphorylated. Smith-Garvin, Annual Review of Immunology, 2009 (doi:10.1146/annurev.immunol.021908.132706): TCR signaling and activation. Bartelt, Wiley interdisciplinary reviews. Systems biology and medicine, 2013 (doi:10.1002/wsbm.1194): LAT integrate signals from TCR. Roncagalli, Nature Immunology, 2014 (10.1038/ni.2843): GADS interacts constitutively with SLP76. Malissen, Nature Immunology, 2014 (doi:10.1038/ni.2959): LAT signalosome duri
- GAP: symbol RASA1; levels 0-1. HGNC:9871
- VAV1: levels 0-1. HGNC:12657 Reviews: Leo, Current Opinion In Immunology, 2002 (doi:10.1172/JCI200214942): Grb2-Sos complex is recruited to phosphorylated LAT. Tybulewicz, Current Opinion in Immunology, 2005 (doi:10.1016/j.coi.2005.04.003): Review on VAV proteins. Smith-Garvin, Annual Review of Immunology, 2009 (doi:10.1146/annurev.immunol.021908.132706): TCR signaling and activation. Riha, Self/nonself, 2010 (doi:10.4161/self.1.3.12968): CD28 co-signaling. Kannan, The International Journal of Biochemistry and Cell Biology, 2012 (doi:10.1016/j.biocel.2012.08.023): TCR signaling review. Brownlie, Nature Reviews.
- VAV2: levels 0-1. HGNC:12658 Papers: Tartare-Deckert, Journal of Biological Chemistry, 2001 (doi:10.1074/jbc.M010588200): Vav2 and Vav1 activate c-Fos Serum Response Element. - In Simian virus 40 T antigen-transfected human leukemic Jurkat T cells (Jurkat-TAg) and Jurkat clone JE6.1. Charvet, The Journal of Biological Chemistry, 2002 (doi:10.1074/jbc.M111627200): VAV1 and VAV2 mediate SRF activation and c-FOS expresion through RAC1/CDC42 pathways. - In Jurkat T cells (clone JE6.1), and simian virus 40 T antigen-transfected human leukemic Jurkat T cells (Jurkat-TAg). Foucault, BLOOD,2005 (doi:10.1182/blood-2003-
- ASH: symbol GRB2; levels 0-1. HGNC:4566 Reviews: Zhang, The Journal of Biological Chemistry, 2000 (doi:10.1074/jbc.M000404200): GRB2, GADS y PLC gamma 1 are recruited to phosphorylated LAT. Leo, Current Opinion In Immunology, 2002 (doi:10.1172/JCI200214942): Grb2-Sos complex is recruited to phosphorylated LAT. Smith-Garvin, Annual Review of Immunology, 2009 (doi:10.1146/annurev.immunol.021908.132706): TCR signaling and activation. Riha, Self/nonself, 2010 (doi:10.4161/self.1.3.12968): CD28 co-signaling. Bartelt, Wiley interdisciplinary reviews. Systems biology and medicine, 2013 (doi:10.1002/wsbm.1194): LAT integrate signa
- SOS1: symbol SOS; levels 0-1. HGNC:11187 Reviews: Leo, Current Opinion In Immunology, 2002 (doi:10.1172/JCI200214942): Grb2-Sos complex is recruited to phosphorylated LAT. Smith-Garvin, Annual Review of Immunology, 2009 (doi:10.1146/annurev.immunol.021908.132706): TCR signaling and activation. Riha, Self/nonself, 2010 (doi:10.4161/self.1.3.12968): CD28 co-signaling. Bartelt, Wiley interdisciplinary reviews. Systems biology and medicine, 2013 (doi:10.1002/wsbm.1194): LAT integrate signals from TCR. Jun, Frontiers in Immunology, 2013 (doi:10.3389/fimmu.2013.002399): Regulation of Ras activation. Bagalopalan, Journal of Biolo

This is Rodríguez-Jorge2019 - Boolean model of TCR signaling for CD4 + T cell activation (SBML model, repository sybila/biodivine-boolean-models).



CD4+ T cells recognize antigens through their T cell receptors (TCRs); however, additional signals involving costimulatory receptors, for example, CD28, are required for proper T cell activation. Alternative costimulatory receptors have been proposed, including members of the Toll-like receptor (TLR) family, such as TLR5 and TLR2. To understand the molecular mechanism underlying a potential costimulatory role for TLR5, we generated detailed molecular maps and logical models for the TCR and TLR5 signaling pathways and a merged model for cross-interactions between the two pathways. Furthermore, we validated the resulting model by analyzing how T cells responded to the activation of these pathways alone or in combination, in terms of the activation of the transcriptional regulators CREB, AP-1 (c-Jun), and NF-κB (p65). Our merged model accurately predicted the experimental results, showing that the activation of TLR5 can play a similar role to that of CD28 activation with respect to AP-1, CREB, and NF-κB activation, thereby providing insights regarding the cross-regulation of these pathways in CD4+ T cells. (part 1 of 3)